Slc1a4 (MGI:MGI:2135601)
Organism: Mus musculus
Type: Gene Ontology causal activity model

Annotated activities:
- Slc1a4 has neutral L-amino acid transmembrane transporter activity [direct assay: PMID 10933718]
Other statements:
- Slc1a4 (located in intermediate filament) [direct assay: PMID 12533615]